SynGO synapse annotation of Ap2b1
Organism: Rattus norvegicus
Type: Gene Ontology causal activity model
Rationale: In figure 2 The authors prepare synaptosomes (nerve terminals) that they treat with GTPgammaS to trap endocytic vesicles. They then use immunogold with an antibody against AP-2 alpha adaptin to demonstrate the protein at endocytic sites. 04/10/2018 Pim The AP-2 adaptin is used a P_ref (reference protein) for protein complex based NAS annotation: rule: NAS_CPLX_1 rationale: The AP2 clathrin adapter is generally accepted to be a heterotetramer with subunit composition (AP2A1 OR AP2A2), AP2M1, AP2B1, AP2S1. Note that two gene paralogs are known for the alpha subunit (AP2A). Using an antibody against the AP2A subunit the AP2 complex is shown to be localized to the 'extrinsic component of presynaptic endocytic zone membrane (GO:0098894)'. Transfer of this annotation to the obligatory AP2M1, AP2B1 and AP2S1 subunits is trivial based on the established protein composition of the AP2 complex. P_ref CC: [rat Ap2a1 OR rat Ap2a2] SynGO ID 2541 (PMID:8682861, immunoEM) Note: this annotation was not accepted since data was not specific at gene paralog level. P_inf CC: [AP2B1_MOUSE] SynGO ID 3936 (PMID:25211037, proteomics) Complex membership: AP2B1 protein is a fixed member of the AP2 clathrin adapter: - Shown in crystal structure (PMID:26960121, see Fig.1+2). Literal excerpt: "AP2 is a large (300kDa) heterotetrameric complex comprising large α and β2 subunits, a medium μ2 subunit and a small σ2 subunit.". Experimental description: From the methods, "Synaptosomal fractions (P2) were prepared from rat brain homogenates as described (Huttner et al., 1983)".
Gene products: Ap2b1

Annotated activities:
1. activity of Ap2b1 [author statement without traceable support, electron microscopy, immunodetection assay: PMID 8682861]
   occurs in: extrinsic component of presynaptic endocytic zone membrane (part of brain) [PMID 8682861]